Oxidative phosphorylation in Candida albicans (strain SC5314 / ATCC MYA-2876) (Yeast)

Class: Energy metabolism

Member: Cytochrome c oxidase subunit 1, gene COX1 (CM_00210W), UniProt P0C8K9, EC 7.1.1.9
  4 Fe(II)-[cytochrome c] + O2 + 8 H(+)(in) => 4 Fe(III)-[cytochrome c] + 2 H2O + 4 H(+)(out) [RHEA:11436]
  Cofactors: heme, Cu cation
  Location: Mitochondrion inner membrane; Multi-pass membrane protein
  Evidence for the pathway: by similarity
